EC 4.1.1.29: sulfinoalanine decarboxylase

Other names: 3-sulfino-L-alanine carboxy-lyase; CSADCase; cysteine-sulfinate decarboxylase; cysteinesulfinic acid decarboxylase
Class: Lyases (EC 4.-.-.-) > Carbon-carbon lyases (EC 4.1.-.-) > Carboxy-lyases (EC 4.1.1.-)
Reaction catalysed:
- 3-sulfino-L-alanine + H(+) = hypotaurine + CO2
Rhea reactions: 3-sulfino-L-alanine + H(+) = hypotaurine + CO2 (RHEA:16877); L-cysteate + H(+) = taurine + CO2 (RHEA:25221)
Comments:
- Also acts on L-cysteate.
Cofactors recorded on its proteins: pyridoxal 5'-phosphate (7)
Pathways recorded on its proteins:
- Organosulfur biosynthesis; taurine biosynthesis; hypotaurine from L-cysteine (3)

Swiss-Prot proteins (8 in 6 organisms):
- Bos taurus (Bovine): GADL1 (A6QM00)
- Homo sapiens (Human): CSAD (Q9Y600), GADL1 (Q6ZQY3)
- Mus musculus (Mouse): Csad (Q9DBE0), Gadl1 (Q80WP8)
- Rattus norvegicus (Rat): Csad (Q64611)
- Unknown prokaryotic organism: undec1A (A0A2I9)
- Xenopus tropicalis (Western clawed frog) (Silurana tropicalis): gadl1 (Q28D99)
